CPD solution and MAP solution
KEGG drug D08745
Also called: Sepacell Integra C-MAP (TN)

Properties:
- Component: CPD solution, MAP solution

Efficacy:
- Blood preservation

Products:
- ADSOL RED CELL PRESERVATION (Fenwal), ADSOL RED CELL PRESERVATION (Fenwal), ADSOL RED CELL PRESERVATION (Fenwal), ADSOL RED CELL PRESERVATION (Fenwal), ADSOL RED CELL PRESERVATION (Fenwal), ADSOL RED CELL PRESERVATION (Fenwal), ADSOL RED CELL PRESERVATION (Fenwal), ADSOL RED CELL PRESERVATION (Fenwal), ADSOL RED CELL PRESERVATION (Fenwal), ADSOL RED CELL PRESERVATION (Fenwal), ADSOL RED CELL PRESERVATION (Fenwal), ADSOL RED CELL PRESERVATION SOLUTION SYSTEM IN PLASTIC CONTAINER (PL 146 PLASTIC) (Fenwal), ADSOL RED CELL PRESERVATION SOLUTION SYSTEM IN PLASTIC CONTAINER (PL 146 PLASTIC) (Fenwal), ADSOL RED CELL PRESERVATION SOLUTION SYSTEM IN PLASTIC CONTAINER (PL 146 PLASTIC) (Fenwal), ADSOL RED CELL PRESERVATION SOLUTION SYSTEM IN PLASTIC CONTAINER (PL 146 PLASTIC) (Fenwal), ADSOL RED CELL PRESERVATION SOLUTION SYSTEM IN PLASTIC CONTAINER (PL 146 PLASTIC) (Fenwal), ADSOL RED CELL PRESERVATION SOLUTION SYSTEM IN PLASTIC CONTAINER (PL 146 PLASTIC) (Fenwal), ADSOL RED CELL PRESERVATION SOLUTION SYSTEM IN PLASTIC CONTAINER (PL 146 PLASTIC) (Fenwal), CPD/ADSOL (Fenwal), IMUFLEX WB-RP BLOOD BAG SYSTEM WITH INTEGRAL WHOLE BLOOD LEUKOCYTE REDUCTION FILTER (REMOVING PLATELETS) WITH DIVERSION BLOOD SAMPLING ARM ANTICOAGULANT CITRATE PHOSPHATE DEXTROSE (CPD) AND OPTISOL (AS-5) RED CELL PRESERVATIVE (Terumo Corporation), IMUFLEX WB-SP BLOOD BAG SYSTEM WITH INTEGRAL WHOLE BLOOD LEUKOCYTE REDUCTION FILTER (SAVING PLATELETS) WITH DIVERSION BLOOD SAMPLING ARM ANTICOAGULANT CITRATE PHOSPHATE DEXTROSE (CPD) AND OPTISOL (AS-5) RED CELL PRESERVATIVE FOR COLLECTION OF 500ML OF BLOOD (Terumo Corporation), REVEOS SELECT CPD WITH AS-5 RED CELL PRESERVATIVE SOLUTION FOR COLLECTION OF 500ML OF BLOOD (Terumo BCT Vietnam)

Classification:
- Therapeutic category of drugs in Japan > 3  Agents affecting metabolism > 33  Blood and body fluid agents > 333  Anticoagulants > 3339  Others

Comment:
- Therapeutic category: 3339
- Product: D08745<JP/US>

Cross-references:
- PubChem: 96025428
